arsenite oxidation I (respiratory)

4 reactions in ModelSEED biochemistry, ordered through shared intermediates.

1. complex IV (mitochondrial electron transport) (rxn19357): O2 + 4 H+ + 4 Cytochromes-C-Reduced <=> 2 H2O + 4 Cytochromes-C-Oxidized. EC 1.9.3.1
2. arsenite oxidase (ambiguous) (rxn23021): H2O + Arsenite + 2 Cytochromes-C-Oxidized <=> 3 H+ + Arsenate + 2 Cytochromes-C-Reduced. EC 1.20.2.1
3. unnamed reaction (rxn40617): 3 H+ [inside] + Arsenate [inside] + 2 Cytochromes-C-Reduced [outside] <=> H2O [inside] + Arsenite [inside] + 2 Cytochromes-C-Oxidized [outside]. EC 1.20.2.1
4. unnamed reaction (rxn44249): O2 [inside] + 8 H+ [inside] + 4 Cytochromes-C-Reduced [outside] <=> 2 H2O [inside] + 4 H+ [outside] + 4 Cytochromes-C-Oxidized [outside]. EC 1.9.3.1

Classes: Arsenate Detoxification; Chemoautotrophic Energy Metabolism; Aerobic Respiration; Electron Transfer; ; Detoxification; Generation of Precursor Metabolite and Energy